Monocrotophos
Homo sapiens, Comparative Toxicogenomics Database, MeSH D008999

Monocrotophos results in increased expression of mRNA:
- AHR, CYP1A1, CYP2B6, CYP2E1, CYP3A4, GSTP1, NR1I3 (PMID 22733800)
- APEX1, LIG3, PARP1 (PMID 28887667)

Monocrotophos results in increased expression of protein:
- CYP1A1, CYP2B6, CYP2E1, CYP3A4, GSTP1, NR1I3 (PMID 22733800)
- NFE2L2, PARP1 (PMID 28887667)
- NES (PMID 33569802)

Monocrotophos results in increased activity of protein:
- CYP1A1, CYP2B6, CYP2E1, CYP3A4 (PMID 22733800)

Monocrotophos affects the expression of protein:
- AHR, NR1I2 (PMID 22733800)

Monocrotophos results in decreased expression of protein:
- AIFM1 (PMID 33078895)
- NR1I3 (PMID 22733800)

Monocrotophos results in decreased expression of mRNA:
- NES (PMID 33569802)
- OGG1 (PMID 28887667)

Monocrotophos results in decreased activity of protein:
- ACHE (PMID 8783813)

Interactions in context:
- asoxime chloride inhibits the reaction [Monocrotophos results in decreased activity of ACHE protein] (PMID 8783813)
- HLo 7 inhibits the reaction [Monocrotophos results in decreased activity of ACHE protein] (PMID 8783813)
- Obidoxime Chloride inhibits the reaction [Monocrotophos results in decreased activity of ACHE protein] (PMID 8783813)
- pralidoxime inhibits the reaction [Monocrotophos results in decreased activity of ACHE protein] (PMID 8783813)
- [Monocrotophos co-treated with Cimetidine] results in increased expression of AHR protein (PMID 22733800)
- [Rifampin co-treated with Monocrotophos] results in decreased expression of AHR mRNA (PMID 22733800)
- [Rifampin co-treated with Monocrotophos] results in increased expression of AHR protein (PMID 22733800)
- Monocrotophos promotes the reaction [AIFM1 protein binds to NFE2L2 protein] (PMID 33078895)
- Monocrotophos results in increased expression of and affects the localization of APEX1 protein (PMID 28887667)
- [Monocrotophos co-treated with Cimetidine] results in increased expression of CYP1A1 protein (PMID 22733800)
- [Rifampin co-treated with Monocrotophos] results in increased activity of CYP1A1 protein (PMID 22733800)
- [Rifampin co-treated with Monocrotophos] results in increased expression of CYP1A1 mRNA (PMID 22733800)
- [Rifampin co-treated with Monocrotophos] results in increased expression of CYP1A1 protein (PMID 22733800)
- [Monocrotophos co-treated with Cimetidine] results in increased expression of CYP2B6 protein (PMID 22733800)
- [Rifampin co-treated with Monocrotophos] results in increased activity of CYP2B6 protein (PMID 22733800)
- [Rifampin co-treated with Monocrotophos] results in increased expression of CYP2B6 mRNA (PMID 22733800)
- [Rifampin co-treated with Monocrotophos] results in increased expression of CYP2B6 protein (PMID 22733800)
- [Monocrotophos co-treated with Cimetidine] results in increased expression of CYP2E1 protein (PMID 22733800)
- [Rifampin co-treated with Monocrotophos] results in increased activity of CYP2E1 protein (PMID 22733800)
- [Rifampin co-treated with Monocrotophos] results in increased expression of CYP2E1 mRNA (PMID 22733800)
- [Rifampin co-treated with Monocrotophos] results in increased expression of CYP2E1 protein (PMID 22733800)
- [Monocrotophos co-treated with Cimetidine] results in increased expression of CYP3A4 protein (PMID 22733800)
- [Rifampin co-treated with Monocrotophos] results in increased activity of CYP3A4 protein (PMID 22733800)
- [Rifampin co-treated with Monocrotophos] results in increased expression of CYP3A4 mRNA (PMID 22733800)
- [Rifampin co-treated with Monocrotophos] results in increased expression of CYP3A4 protein (PMID 22733800)
- [Monocrotophos co-treated with Cimetidine] results in increased expression of GSTP1 protein (PMID 22733800)
- [Rifampin co-treated with Monocrotophos] results in increased expression of GSTP1 mRNA (PMID 22733800)
- [Rifampin co-treated with Monocrotophos] results in increased expression of GSTP1 protein (PMID 22733800)
- Monocrotophos results in increased expression of and results in increased phosphorylation of JUN protein (PMID 28887667)
- [Monocrotophos co-treated with Cimetidine] results in increased expression of NR1I2 protein (PMID 22733800)
- [Rifampin co-treated with Monocrotophos] results in increased expression of NR1I2 protein (PMID 22733800)
- [Monocrotophos co-treated with Cimetidine] results in increased expression of NR1I3 protein (PMID 22733800)
- [Rifampin co-treated with Monocrotophos] results in increased expression of NR1I3 mRNA (PMID 22733800)
- [Rifampin co-treated with Monocrotophos] results in increased expression of NR1I3 protein (PMID 22733800)
- [perfluorooctanoic acid co-treated with Monocrotophos] results in decreased expression of TAC1 mRNA (PMID 33569802)

Effects on cell and tissue processes:
- Monocrotophos results in increased cell growth, in A549 Cells (PMID 28887667)
- Monocrotophos results in decreased cellular metabolic process, in Astrocytes, Cell Line, Transformed (PMID 33569802)
- Monocrotophos results in increased cellular response to DNA damage stimulus, in A549 Cells (PMID 28887667)
- Monocrotophos results in increased DNA modification, in Lung, Cell Line, Tumor (PMID 33078895)
- [Monocrotophos results in increased DNA modification] which results in increased abundance of 8-Hydroxy-2'-Deoxyguanosine, in Lung, Cell Line, Tumor (PMID 33078895)
- [Monocrotophos co-treated with perfluorooctanoic acid] affects glutamate metabolic process, in Astrocytes, Cell Line, Transformed (PMID 33569802)
- [[Monocrotophos co-treated with perfluorooctanoic acid] affects glutamate metabolic process] which results in increased abundance of Glutamic Acid, in Astrocytes, Cell Line, Transformed (PMID 33569802)
- Monocrotophos results in increased negative regulation of cell population proliferation, in Lung, Cell Line, Tumor (PMID 33078895)
- Monocrotophos results in increased positive regulation of reactive oxygen species biosynthetic process, in Lung, Cell Line, Tumor (PMID 33078895)
- Monocrotophos results in increased reactive oxygen species biosynthetic process, in A549 Cells (PMID 28887667)
